Bacillus phage metallo-endopeptidase
KEGG ortholog K26829

Functional classification
KEGG Orthology (KO) > Not Included in Pathway or Brite > Unclassified: genetic information processing > Viral proteins
